Mercury (part 2 of 2)
Homo sapiens, Comparative Toxicogenomics Database, MeSH D008628

- VDR gene polymorphism affects the abundance of Mercury (PMID 25728017)

Effects on cell and tissue processes:
- Mercury affects actin cytoskeleton organization, in Endometrium, Cell Line, Tumor (PMID 26600472)
- Mercury results in increased adipose tissue development, in Adipose Tissue (PMID 28029015)
- [Lead co-treated with Cadmium co-treated with Mercury co-treated with Copper co-treated with Zinc co-treated with Manganese co-treated with Chromium co-treated with Nickel] results in increased apoptotic process, in Hepatocytes, Cell Line (PMID 29115570)
- Luteolin inhibits the reaction [[Lead co-treated with Cadmium co-treated with Mercury co-treated with Copper co-treated with Zinc co-treated with Manganese co-treated with Chromium co-treated with Nickel] results in increased apoptotic process], in Hepatocytes, Cell Line (PMID 29115570)
- [[Cadmium Chloride results in increased abundance of Cadmium] co-treated with [Mercuric Chloride results in increased abundance of Mercury]] promotes the reaction [[[sodium arsenite results in increased abundance of Arsenic] which affects ATP metabolic process] which results in decreased abundance of Adenosine Triphosphate], in Hep G2 Cells, Intracellular Space (PMID 33497711)
- [Mercuric Chloride results in increased abundance of Mercury] which affects ATP metabolic process, in Hep G2 Cells, Intracellular Space (PMID 33497711)
- [[Mercuric Chloride results in increased abundance of Mercury] which affects ATP metabolic process] which results in decreased abundance of Adenosine Triphosphate, in Hep G2 Cells, Intracellular Space (PMID 33497711)
- [Copper co-treated with Mercury co-treated with Manganese] affects the reaction [Thrombin results in increased blood coagulation, fibrin clot formation], in Blood Platelets (PMID 30537864)
- [Mercuric Chloride results in increased abundance of Mercury] affects the reaction [Thrombin results in increased blood coagulation, fibrin clot formation], in Blood Platelets (PMID 30537864)
- [Mercury co-treated with Copper] affects the reaction [Thrombin results in increased blood coagulation, fibrin clot formation], in Blood Platelets (PMID 30537864)
- [Mercury co-treated with Manganese] affects the reaction [Thrombin results in increased blood coagulation, fibrin clot formation], in Blood Platelets (PMID 30537864)
- Dopamine promotes the reaction [Mercury results in increased cell death] (PMID 23792957)
- Hydrogen Peroxide promotes the reaction [Mercury affects cell death], in Hep G2 Cells (PMID 23578882)
- Hydrogen Peroxide promotes the reaction [Mercury affects cell death], in Liver, Cell Line (PMID 23578882)
- [Mercuric Chloride results in increased abundance of Mercury] which results in increased cell death, in Hep G2 Cells (PMID 33497711)
- Mercury results in increased cell death (PMID 23792957)
- PARK7 protein inhibits the reaction [Mercury results in increased cell death] (PMID 23792957)
- [Lead co-treated with Cadmium co-treated with Mercury co-treated with Copper co-treated with Zinc co-treated with Manganese co-treated with Chromium co-treated with Nickel] results in decreased cellular metabolic process, in Hepatocytes, Cell Line (PMID 29115570)
- Luteolin inhibits the reaction [[Lead co-treated with Cadmium co-treated with Mercury co-treated with Copper co-treated with Zinc co-treated with Manganese co-treated with Chromium co-treated with Nickel] results in decreased cellular metabolic process], in Hepatocytes, Cell Line (PMID 29115570)
- Mercury affects cholesterol homeostasis, in Blood (PMID 23824410)
- Mercury affects cholesterol homeostasis, in Serum (PMID 27178639)
- Mercury affects cholesterol metabolic process, in Serum (PMID 22421054)
- [Diethylhexyl Phthalate co-treated with diisononyl phthalate co-treated with butylbenzyl phthalate co-treated with lead nitrate co-treated with Mercury] affects choline metabolic process, in Liver, Hepatocytes, Cell Line (PMID 32949613)
- [ABCA1 gene SNP affects the susceptibility to [Methylmercury Compounds results in increased abundance of Mercury]] which affects cognition (PMID 31241132)
- [APOE gene polymorphism affects the susceptibility to Mercury] which affects cognition (PMID 31421448)
- [MT1M gene SNP affects the susceptibility to [Methylmercury Compounds results in increased abundance of Mercury]] which affects cognition (PMID 31241132)
- [PGR gene SNP affects the susceptibility to [Methylmercury Compounds results in increased abundance of Mercury]] which affects cognition (PMID 31241132)
- [PON1 gene SNP affects the susceptibility to [Methylmercury Compounds results in increased abundance of Mercury]] which affects cognition (PMID 31241132)
- [SOD2 gene SNP affects the susceptibility to [Methylmercury Compounds results in increased abundance of Mercury]] which affects cognition (PMID 31241132)
- Mercury results in decreased creatine kinase activity, in Spermatozoa (PMID 21725498)
- [[Cadmium Chloride results in increased abundance of Cadmium] co-treated with [Mercuric Chloride results in increased abundance of Mercury]] promotes the reaction [[sodium arsenite results in increased abundance of Arsenic] which results in increased cysteine-type endopeptidase activity], in Hep G2 Cells (PMID 33497711)
- [Mercuric Chloride results in increased abundance of Mercury] which results in decreased cysteine-type endopeptidase activity, in Hep G2 Cells (PMID 33497711)
- Mercury results in increased detection of oxidative stress, in Endometrium, Cell Line, Tumor (PMID 26600472)
- [Mercury results in increased detection of oxidative stress] which results in increased expression of HMOX1 mRNA, in Endometrium, Cell Line, Tumor (PMID 26600472)
- [Mercury results in increased detection of oxidative stress] which results in increased expression of NQO1 mRNA, in Endometrium, Cell Line, Tumor (PMID 26600472)
- [Mercury co-treated with Cotinine co-treated with diethyl phosphate co-treated with Selenium co-treated with bis(2,3,3,3-tetrachloropropyl) ether] affects DNA methylation, in Pluripotent Stem Cells (PMID 26339649)
- Mercury affects glucose homeostasis, in Blood (PMID 23824410)
- [[Mercuric Chloride results in increased abundance of Mercury] which results in decreased glutathione biosynthetic process] which results in decreased abundance of Glutathione, in Monocytes, Cell Line (PMID 30359721)
- Mercury results in decreased glutathione biosynthetic process, in Neural Stem Cells, Cell Line, Tumor (PMID 26989453)
- [Mercury results in decreased glutathione biosynthetic process] which results in decreased abundance of Glutathione, in Neural Stem Cells, Cell Line, Tumor (PMID 26989453)
- [Mercury results in decreased uptake of Cysteine] which results in decreased glutathione biosynthetic process, in Neural Stem Cells, Cell Line, Tumor (PMID 26989453)
- [[Metals, Heavy results in increased abundance of Mercury] which results in decreased glutathione biosynthetic process] which results in decreased abundance of Glutathione, in Plasma (PMID 30359721)
- [[Cadmium Chloride results in increased abundance of Cadmium] co-treated with [Mercuric Chloride results in increased abundance of Mercury]] promotes the reaction [[[sodium arsenite results in increased abundance of Arsenic] which affects glutathione metabolic process] which results in decreased abundance of Glutathione], in Hep G2 Cells, Intracellular Space (PMID 33497711)
- [Mercuric Chloride results in increased abundance of Mercury] which affects glutathione metabolic process, in Hep G2 Cells, Intracellular Space (PMID 33497711)
- [[Mercuric Chloride results in increased abundance of Mercury] which affects glutathione metabolic process] which results in decreased abundance of Glutathione, in Hep G2 Cells, Intracellular Space (PMID 33497711)
- [Mercuric Chloride results in increased abundance of Mercury] which results in decreased glutathione transferase activity, in Monocytes, Cell Line (PMID 30359721)
- [Metals, Heavy results in increased abundance of Mercury] which results in decreased glutathione transferase activity, in Plasma (PMID 30359721)
- Mercury results in decreased hair cycle process, in Hair (PMID 22910643)
- [Metals, Heavy results in increased abundance of Mercury] which results in decreased head development, in Head (PMID 35490160)
- Mercury affects hepaticobiliary system process, in Blood (PMID 25424620)
- [Mercury co-treated with Cotinine co-treated with diethyl phosphate co-treated with Selenium co-treated with bis(2,3,3,3-tetrachloropropyl) ether] results in decreased heterochromatin formation, in Pluripotent Stem Cells (PMID 26339649)
- [Metals results in increased abundance of Mercury] which affects host-mediated regulation of intestinal microbiota composition, in Feces (PMID 35037767)
- Fatty Acids, Omega-3 affects the reaction [[Methylmercury Compounds results in increased abundance of Mercury] which affects humoral immune response mediated by circulating immunoglobulin], in Plasma, Immune Sera (PMID 32007747)
- [[Metals results in increased abundance of Mercury] which results in increased immunoglobulin production involved in immunoglobulin-mediated immune response] which results in increased IgE immunoglobulin complex, circulating, in Serum (PMID 30643099)
- Mercury results in decreased immune response, in Serum (PMID 30795575)
- Mercury results in increased immunoglobulin production, in Serum (PMID 20562055)
- Fatty Acids, Omega-3 affects the reaction [[[Methylmercury Compounds results in increased abundance of Mercury] which results in decreased interleukin-10 production] which results in decreased secretion of IL10 protein], in Serum (PMID 32007747)
- Fatty Acids, Omega-6 affects the reaction [[[Methylmercury Compounds results in increased abundance of Mercury] which results in decreased interleukin-10 production] which results in decreased secretion of IL10 protein], in Serum (PMID 32007747)
- Fatty Acids, Omega-3 affects the reaction [[[Methylmercury Compounds results in increased abundance of Mercury] which results in decreased interleukin-6 production] which results in decreased secretion of IL6 protein], in Serum (PMID 32007747)
- Fatty Acids, Omega-6 affects the reaction [[[Methylmercury Compounds results in increased abundance of Mercury] which results in decreased interleukin-6 production] which results in decreased secretion of IL6 protein], in Serum (PMID 32007747)
- fucoxanthin inhibits the reaction [Mercury results in increased lactate biosynthetic process], in Ovary, Granulosa Cells, Cell Line, Tumor (PMID 39947444)
- Mercury results in increased lactate biosynthetic process, in Ovary, Granulosa Cells, Cell Line, Tumor (PMID 39947444)
- Mercury results in decreased memory, in Brain (PMID 25404430)
- [Dietary Carbohydrates results in decreased metal ion transport] which results in decreased abundance of Mercury, in Blood (PMID 23238610)
- [Dietary Fats results in decreased metal ion transport] which results in decreased abundance of Mercury, in Blood (PMID 23238610)
- Mercury affects micronucleus organization, in Lymphocytes (PMID 17456398)
- [[Cadmium Chloride results in increased abundance of Cadmium] co-treated with [Mercuric Chloride results in increased abundance of Mercury]] promotes the reaction [[sodium arsenite results in increased abundance of Arsenic] which results in increased mitochondrial depolarization], in Hep G2 Cells (PMID 33497711)
- [[Cadmium Chloride results in increased abundance of Cadmium] co-treated with [sodium arsenite results in increased abundance of Arsenic]] promotes the reaction [[Mercuric Chloride results in increased abundance of Mercury] which results in increased mitochondrial depolarization], in Hep G2 Cells (PMID 33497711)
- [Lead co-treated with Cadmium co-treated with Mercury co-treated with Copper co-treated with Zinc co-treated with Manganese co-treated with Chromium co-treated with Nickel] results in increased mitochondrial depolarization, in Hepatocytes, Cell Line, Mitochondria (PMID 29115570)
- Luteolin affects the reaction [[Lead co-treated with Cadmium co-treated with Mercury co-treated with Copper co-treated with Zinc co-treated with Manganese co-treated with Chromium co-treated with Nickel] results in increased mitochondrial depolarization], in Hepatocytes, Cell Line, Mitochondria (PMID 29115570)
- [Mercuric Chloride results in increased abundance of Mercury] which results in increased mitochondrial depolarization, in Hep G2 Cells, Mitochondria (PMID 33497711)
- [[sodium arsenite results in increased abundance of Arsenic] co-treated with [Mercuric Chloride results in increased abundance of Mercury]] promotes the reaction [[Cadmium Chloride results in increased abundance of Cadmium] which results in increased mitochondrial depolarization], in Hep G2 Cells (PMID 33497711)
- Mercury inhibits the reaction [fucoxanthin results in increased NADH dehydrogenase (ubiquinone) activity], in Ovary, Granulosa Cells, Cell Line, Tumor (PMID 39947444)
- fucoxanthin inhibits the reaction [Mercury results in increased negative regulation of ATP biosynthetic process], in Ovary, Granulosa Cells, Cell Line, Tumor (PMID 39947444)
- Mercury results in increased negative regulation of ATP biosynthetic process, in Ovary, Granulosa Cells, Cell Line, Tumor (PMID 39947444)
- [diethyl phosphate co-treated with Cotinine co-treated with bis(2,3,3,3-tetrachloropropyl) ether co-treated with Mercury co-treated with Selenium] results in increased negative regulation of cell size, in Induced Pluripotent Stem Cells (PMID 37914285)
- [Metals, Heavy results in increased abundance of Mercury] which results in increased negative regulation of developmental growth, in Body Regions (PMID 35490160)
- fucoxanthin inhibits the reaction [Mercury results in increased negative regulation of mitochondrial membrane potential], in Ovary, Granulosa Cells, Cell Line, Tumor (PMID 39947444)
- Mercury results in increased negative regulation of mitochondrial membrane potential, in Ovary, Granulosa Cells, Cell Line, Tumor (PMID 39947444)
- fucoxanthin inhibits the reaction [Mercury results in decreased palmitic acid biosynthetic process], in Ovary, Granulosa Cells, Cell Line, Tumor (PMID 39947444)
- Mercury results in decreased palmitic acid biosynthetic process, in Ovary, Granulosa Cells, Cell Line, Tumor (PMID 39947444)
- [Manganese co-treated with Mercury co-treated with Copper] results in increased platelet activation, in Blood Platelets (PMID 30537864)
- [[Mercuric Chloride results in increased abundance of Mercury] co-treated with [Copper Sulfate results in increased abundance of Copper]] results in increased platelet activation, in Blood Platelets (PMID 30537864)
- [[Mercuric Chloride results in increased abundance of Mercury] co-treated with [manganese chloride results in increased abundance of Manganese]] results in increased platelet activation, in Blood Platelets (PMID 30537864)
- [[[Mercuric Chloride results in increased abundance of Mercury] co-treated with [manganese chloride results in increased abundance of Manganese]] results in increased platelet activation] which results in increased pseudopodium, in Blood Platelets (PMID 30537864)
- [Mercuric Chloride results in increased abundance of Mercury] which results in increased platelet activation, in Blood Platelets (PMID 30537864)
- [[Mercuric Chloride results in increased abundance of Mercury] which results in increased platelet activation] which results in increased pseudopodium, in Blood Platelets (PMID 30537864)
- [[Mercuric Chloride results in increased abundance of Mercury] co-treated with [manganese chloride results in increased abundance of Manganese]] results in increased platelet aggregation, in Blood Platelets (PMID 30537864)
- Mercaptoethanol inhibits the reaction [[Mercury results in decreased activity of AQP1 protein] inhibits the reaction [Lipopolysaccharides affects positive regulation of cell volume]], in Granulocytes, Cells, Cultured (PMID 24028651)
- [Mercury results in decreased activity of AQP1 protein] inhibits the reaction [Lipopolysaccharides affects positive regulation of cell volume], in Granulocytes, Cells, Cultured (PMID 24028651)
- Mercury results in increased positive regulation of dehydroepiandrosterone secretion, in Serum (PMID 36973528)
- [Metals, Heavy results in increased abundance of [Cadmium co-treated with Lead co-treated with Mercury co-treated with Arsenic]] which results in increased positive regulation of glomerular filtration, in Kidney (PMID 31326826)
- Mercury results in increased positive regulation of glutathione peroxidase activity, in Serum (PMID 16451871)
- fucoxanthin inhibits the reaction [Mercury results in decreased positive regulation of mitochondrial membrane permeability], in Ovary, Granulosa Cells, Cell Line, Tumor (PMID 39947444)
- Mercury results in decreased positive regulation of mitochondrial membrane permeability, in Ovary, Granulosa Cells, Cell Line, Tumor (PMID 39947444)
- [diethyl phosphate co-treated with Cotinine co-treated with bis(2,3,3,3-tetrachloropropyl) ether co-treated with Mercury co-treated with Selenium] results in increased positive regulation of neuron differentiation, in Induced Pluripotent Stem Cells (PMID 37914285)
- Mercury results in increased positive regulation of unsaturated fatty acid biosynthetic process, in Ovary, Granulosa Cells, Cell Line, Tumor (PMID 39947444)
- [[Mercuric Chloride results in increased abundance of Mercury] which results in increased reactive oxygen species biosynthetic process] which results in increased abundance of Reactive Oxygen Species, in Monocytes, Cell Line (PMID 30359721)
- Mercury results in increased reactive oxygen species biosynthetic process, in Neutrophils, Granulocytes (PMID 25701957)
- [[Cadmium Chloride results in increased abundance of Cadmium] co-treated with [Mercuric Chloride results in increased abundance of Mercury]] promotes the reaction [[[sodium arsenite results in increased abundance of Arsenic] which affects reactive oxygen species metabolic process] which results in decreased abundance of Reactive Oxygen Species], in Hep G2 Cells, Intracellular Space (PMID 33497711)
- [Mercuric Chloride results in increased abundance of Mercury] which affects reactive oxygen species metabolic process, in Hep G2 Cells, Intracellular Space (PMID 33497711)
- [[Mercuric Chloride results in increased abundance of Mercury] which affects reactive oxygen species metabolic process] which results in decreased abundance of Reactive Oxygen Species, in Hep G2 Cells, Intracellular Space (PMID 33497711)
- fucoxanthin inhibits the reaction [Mercury results in decreased regulation of aerobic respiration], in Ovary, Granulosa Cells, Cell Line, Tumor (PMID 39947444)
- Mercury results in decreased regulation of aerobic respiration, in Ovary, Granulosa Cells, Cell Line, Tumor (PMID 39947444)
- Mercury affects regulation of blood pressure, in Cardiovascular System (PMID 17032453, 18538022, 23824410)
- [diethyl phosphate co-treated with Cotinine co-treated with bis(2,3,3,3-tetrachloropropyl) ether co-treated with Mercury co-treated with Selenium] results in increased regulation of DNA methylation, in Induced Pluripotent Stem Cells (PMID 37914285)
- ABCB1 gene SNP affects the reaction [Mercury affects regulation of glomerular filtration], in Kidney (PMID 32946573)
- Mercury affects regulation of glomerular filtration, in Kidney (PMID 32946573)
- SLC22A6 gene SNP affects the reaction [Mercury affects regulation of glomerular filtration], in Kidney (PMID 32946573)
- [Diethylhexyl Phthalate co-treated with diisononyl phthalate co-treated with butylbenzyl phthalate co-treated with lead nitrate co-treated with Mercury] affects regulation of glutathione biosynthetic process, in Liver, Hepatocytes, Cell Line (PMID 32949613)
- Mercury affects regulation of heart rate, in Heart (PMID 18538022)
- Mercury affects regulation of insulin secretion involved in cellular response to glucose stimulus, in Insulin-Secreting Cells (PMID 23423697)
- [Diethylhexyl Phthalate co-treated with diisononyl phthalate co-treated with butylbenzyl phthalate co-treated with lead nitrate co-treated with Mercury] affects regulation of urea metabolic process, in Liver, Hepatocytes, Cell Line (PMID 32949613)
- [Lead co-treated with Cadmium co-treated with Mercury co-treated with Copper co-treated with Zinc co-treated with Manganese co-treated with Chromium co-treated with Nickel] results in increased release of cytochrome c from mitochondria, in Hepatocytes, Cell Line, Mitochondria (PMID 29115570)
- Luteolin affects the reaction [[Lead co-treated with Cadmium co-treated with Mercury co-treated with Copper co-treated with Zinc co-treated with Manganese co-treated with Chromium co-treated with Nickel] results in increased release of cytochrome c from mitochondria], in Hepatocytes, Cell Line, Mitochondria (PMID 29115570)
- Mercury affects response to oxidative stress, in Liver, Cell Line (PMID 23578882)
- Mercury affects response to oxidative stress, in Hep G2 Cells (PMID 23578882)
- Mercury results in decreased rhythmic process, in Hair (PMID 22910643)
- Mercury inhibits the reaction [fucoxanthin results in increased succinate dehydrogenase activity], in Ovary, Granulosa Cells, Cell Line, Tumor (PMID 39947444)
- Fatty Acids, Omega-3 affects the reaction [[[Methylmercury Compounds results in increased abundance of Mercury] which results in decreased tumor necrosis factor production] which results in decreased secretion of TNF protein], in Serum (PMID 32007747)
- Fatty Acids, Omega-6 affects the reaction [[[Methylmercury Compounds results in increased abundance of Mercury] which results in decreased tumor necrosis factor production] which results in decreased secretion of TNF protein], in Serum (PMID 32007747)
- Fatty Acids, Omega-3 affects the reaction [[[Methylmercury Compounds results in increased abundance of Mercury] which results in decreased type II interferon production] which results in decreased secretion of IFNG protein], in Serum (PMID 32007747)
- Fatty Acids, Omega-6 affects the reaction [[[Methylmercury Compounds results in increased abundance of Mercury] which results in decreased type II interferon production] which results in decreased secretion of IFNG protein], in Serum (PMID 32007747)
- Mercury inhibits the reaction [fucoxanthin results in increased ubiquinol-cytochrome-c reductase activity], in Ovary, Granulosa Cells, Cell Line, Tumor (PMID 39947444)
